cloricromen
Rattus norvegicus, Comparative Toxicogenomics Database, MeSH C025945

Cloricromen results in decreased expression of protein:
- Tnf (PMID 16572308)

Interactions in context:
- cloricromen inhibits the reaction [Streptozocin results in increased expression of ICAM1 protein] (PMID 19279317)
- cloricromen inhibits the reaction [Lipopolysaccharides results in increased expression of NOS2 mRNA] (PMID 15322736)
- cloricromen inhibits the reaction [Streptozocin results in increased expression of NOS3 protein] (PMID 19279317)
- cloricromen inhibits the reaction [Lipopolysaccharides results in increased expression of TNF mRNA] (PMID 11343695, 15322736)
- cloricromen inhibits the reaction [Lipopolysaccharides results in increased expression of TNF protein] (PMID 15322736)
- cloricromen inhibits the reaction [Lipopolysaccharides results in increased secretion of TNF protein] (PMID 11343695)
- cloricromen inhibits the reaction [Streptozocin results in increased expression of TNF protein] (PMID 19279317)
- cloricromen inhibits the reaction [Streptozocin results in increased expression of VEGFA protein] (PMID 19279317)
